Organism: Arabidopsis thaliana
Source: PlantGSEA

Genes (7):
AT1G06000, GT72B1, UGT73B1, UGT73B2, UGT73C6, UGT78D1, UGT78D2

Gene list: KAEMPFEROL_GLUCOSIDE_BIOSYNTHESIS_
kaempferol glucoside biosynthesis (Arabidopsis)
Collection: other
